Reaction catalysed:
- (2E,6E)-farnesyl diphosphate = (-)-7-epi-alpha-selinene + diphosphate
Rhea reactions: (2E,6E)-farnesyl diphosphate = (-)-7-epi-alpha-selinene + diphosphate (RHEA:30383)
Cofactors recorded on its proteins: Mg(2+) (1)
Pathways recorded on its proteins:
- Secondary metabolite biosynthesis; terpenoid biosynthesis (1)

Swiss-Prot proteins (2 in 2 organisms):
- Dictyostelium purpureum (Slime mold): TPS12 (A0A385AJM6)
- Vitis vinifera (Grape): ValCS (Q6Q3H2)

This is EC 4.2.3.86, 7-epi-alpha-selinene synthase.
Class: Lyases (EC 4.-.-.-) > Carbon-oxygen lyases (EC 4.2.-.-) > Acting on phosphates (EC 4.2.3.-)
Comments:
- The recombinant enzyme from Vitis vinifera forms 49.5% (+)-valencene (cf. EC 4.2.3.73) and 35.5% (-)-7-epi-alpha-selinene.
- Initial cyclization gives (+)-germacrene A in an enzyme bound form which is not released to the medium.
